Protein: HNRNPK (heterogeneous nuclear ribonucleoprotein K)
Species: Homo sapiens
Database: PhosphoSitePlus regulatory sites
Protein type: RNA splicing; RNA-binding; Spliceosome
UniProt: P61978

Modified sites with a known effect (23):
- Y72 phosphorylation: IKALRTDyNASVSVP | domain KH_1 | process: translation, altered | note: based on Y72/225/230/234/236/380A mutant | PMID 12052863
- S116 phosphorylation: EEGLQLPsPTATSQL | function: protein degradation; intracellular localization | process: cell growth, induced; transcription, induced | note: localized to nuclear matrix | PMID 20960454; 24236111; 28423622
- T120 phosphorylation: QLPSPTAtSQLPLES | function: protein degradation | PMID 28423622
- K139 monomethylation: CLNYQHYkGSDFDCE | function: molecular association, regulation | protein binding: L3MBTL iso4 (induced) | PMID 23583077
- S216 phosphorylation: ILDLISEsPIKGRAQ | function: activity, induced; molecular association, regulation; intracellular localization | process: transcription, altered | protein binding: TDP-43 (induced) | PMID 11259409; 25410660
- Y225 phosphorylation: IKGRAQPyDPNFYDE | process: translation, altered | note: based on Y72/225/230/234/236/380A mutant | PMID 12052863
- Y230 phosphorylation: QPYDPNFyDETYDYG | process: translation, altered | note: based on Y72/225/230/234/236/380A mutant | PMID 12052863
- Y234 phosphorylation: PNFYDETyDYGGFTM | process: translation, altered | note: based on Y72/225/230/234/236/380A mutant | PMID 12052863
- Y236 phosphorylation: FYDETYDyGGFTMMF | process: translation, altered | note: based on Y72/225/230/234/236/380A mutant | PMID 12052863
- R256 dimethylation: RPVGFPMrGRGGFDR | function: molecular association, regulation | process: translation, inhibited | protein binding: RPS19 (induced) | note: suppression of ALOX15 mRNA translation initiation | PMID 33660773
- R258 dimethylation: VGFPMRGrGGFDRMP | function: molecular association, regulation | process: translation, inhibited | protein binding: RPS19 (induced) | note: suppression of ALOX15 mRNA translation initiation | PMID 33660773
- R268 dimethylation: FDRMPPGrGGRPMPP | function: molecular association, regulation | process: translation, inhibited | protein binding: RPS19 (induced) | note: suppression of ALOX15 mRNA translation initiation | PMID 33660773
- S284 phosphorylation: RRDYDDMsPRRGPPP | function: molecular association, regulation; intracellular localization | process: translation, altered; cell growth, induced; transcription, induced; transcription, inhibited | protein binding: PPP1CA (induced); TDP-43 (induced) | note: localized to nuclear matrix | PMID 11231586; 16564677; 24236111; 25410660; 26804170
- R296 monomethylation: PPPPPPGrGGRGGSR | function: molecular association, regulation; phosphorylation | process: apoptosis, inhibited | protein binding: PKCD (disrupted) | note: methylation of R296 and R299 suppress S302 phosphorylation, R296/R299 methylation reduces apoptosis in U2OS-K- 2RK cells after DNA damage | PMID 25104022
- R296 dimethylation: PPPPPPGrGGRGGSR | function: protein stabilization; phosphorylation | process: cell motility, induced | PMID 17191129; 31110205
- R299 monomethylation: PPPGRGGrGGSRARN | function: molecular association, regulation; phosphorylation | process: apoptosis, inhibited | protein binding: PKCD (disrupted) | note: methylation of R296 and R299 suppress S302 phosphorylation, R296/R299 methylation reduces apoptosis in U2OS-K- 2RK cells after DNA damage | PMID 25104022
- R299 dimethylation: PPPGRGGrGGSRARN | function: protein stabilization; phosphorylation | process: cell motility, induced | PMID 17191129; 31110205
- S302 phosphorylation: GRGGRGGsRARNLPL | function: molecular association, regulation; phosphorylation | process: apoptosis, inhibited | protein binding: PKCD (induced); PKCD (disrupted) | note: methylation of R296 and R299 suppress S302 phosphorylation, R296/R299 methylation reduces apoptosis in U2OS-K- 2RK cells after DNA damage | PMID 10329716; 25104022
- S353 phosphorylation: DSAIDTWsPSEWQMA | function: activity, induced; intracellular localization | process: translation, altered; cell growth, induced; transcription, induced; transcription, altered | note: localized to nuclear matrix | PMID 11231586; 11259409; 24236111
- S379 phosphorylation: SYAGGRGsYGDLGGP | process: cell cycle regulation; cell motility, inhibited | note: downregulates Twist, upregulates MMP12, upregulates and stabilizes beta catenin | PMID 31110205
- Y380 phosphorylation: YAGGRGSyGDLGGPI | process: translation, altered | note: based on Y72/225/230/234/236/380A mutant | PMID 12052863
- K422 sumoylation: HESGASIkIDEPLEG | domain KH_1 | function: protein stabilization; molecular association, regulation; ubiquitination; intracellular localization | process: cell cycle regulation; transcription, induced | protein binding: MDM2 (disrupted); p53 (induced) | other binding: DNA (induced) | note: prevents ubiquitination | PMID 23092970
- Y458 phosphorylation: LQNSVKQySGKFF__ | function: molecular association, regulation | other binding: RNA (disrupted) | note: UCP2 mRNA | PMID 24642125
